NDI1, NADH-ubiquinone reductase (H(+)-translocating) NDI1 (Saccharomyces cerevisiae S288c)

Lipid-related gene in the LIPID MAPS Proteome Database (LMP007463). Gene ID 854919. UniProt P32340.

Synonyms: -
EC Number: 1.6.5.9
Catalytic Activity: NADH + ubiquinone = NAD(+) + ubiquinol.
Cofactor: Name=FAD; Xref=ChEBI:CHEBI:57692; Evidence={ECO:0000250}; Note=Binds 1 FAD per subunit. {ECO:0000250};
Cofactor: Name=FAD; Xref=ChEBI:CHEBI:57692; Evidence= ; Note=Binds 1 FAD per subunit. ;
Function: Catalyzes the oxidation of NADH generated inside the Mitochondrion.
Similarity: Belongs to the NADH dehydrogenase family
Similarity: Belongs to the NADH dehydrogenase family. {ECO:0000305}.
Subcellular Location: Mitochondrion inner membrane {ECO:0000269 PubMed:11502169}; Peripheral membrane protein {ECO:0000269 PubMed:11502169}; Matrix side {ECO:0000269 PubMed:11502169}. Note=Bound to the mitochondrial inner membrane facing the matrix site.
Subcellular Location: Mitochondrion inner membrane ; Peripheral membrane protein ; Matrix side . Note=Bound to the mitochondrial inner membrane facing the matrix site.
BioCyc pathways: aerobic respiration (cytochrome c); aerobic respiration (cytochrome c) (yeast); aerobic respiration (linear view); NAD/NADP-NADH/NADPH mitochondrial interconversion; NAD/NADP-NADH/NADPH mitochondrial interconversion (yeast); superpathway NAD/NADP - NADH/NADPH interconversion; superpathway NAD/NADP - NADH/NADPH interconversion (yeast)
GO function: flavin adenine dinucleotide binding (IEA); NADH dehydrogenase (ubiquinone) activity (IDA)
GO process: chronological cell aging (IMP); mitochondrial electron transport, NADH to ubiquinone (IDA); NADH oxidation (IDA); positive regulation of apoptotic process (IMP)
GO component: mitochondrial inner membrane (IEA); mitochondrial matrix (IDA); mitochondrion (IDA)
Domains: FAD-dependent pyridine nucleotide-disulphide oxidoreductase; Pyridine nucleotide-disulphide oxidoreductase, FAD/NAD(P)-binding domain; Pyridine nucleotide-disulphide oxidoreductase, NAD-binding domain